# IRAK4
Organism: Homo sapiens

Complexes listed under this subunit:
- IRAK4 x4 [PDB; PDB:5t1s, PDB:6rfi, PDB:5uiq, PDB:8ucc, PDB:5w85, PDB:6thx, PDB:7qg2, PDB:5uit]